Orc3:Orc2:origin (Orc3:Orc2:origin [nucleoplasm])
Signalling relations curated in SPIKE. Organism: Homo sapiens.
Generated from Reactome Orc3_Orc2_origin__nucleoplasm_1

Complex with members: ORC3, ORC2
Member of: Orc5:Orc3:Orc2:origin (complex)